# Transmembrane 4 L6 (TM4L6)
Organism: Homo sapiens
Source: TCDB, family

Members (6):
TM4SF1, TM4SF18, TM4SF19, TM4SF20, TM4SF4, TM4SF5